PAS_chr3_1242 regulon
Komagataella phaffii GS115, YEASTRACT+

Systematic name: PAS_chr3_1242
Product: uncharacterized protein
Targets: 13 genes: 1 with DNA binding evidence, 13 with expression evidence, 1 with both
Sign: positive means that the factor raises the gene's expression

EMSA (direct evidence; PMID 26463371). Strain Pichia pastoris GS115. Genes bound (1):
PAS_chr4_0821

RT-PCR WT vs TF deletion mutant (indirect evidence; PMID 26463371). Strain Pichia pastoris GS115. Condition: 0.02% Glucose. Genes regulated, sign not stated (3):
PAS_chr1-4_0460, PAS_chr2-2_0186, PAS_chr4_0821

RT-PCR WT vs TF deletion mutant (indirect evidence; PMID 26463371). Strain Pichia pastoris GS115. Condition: 1% Glycerol. Genes regulated, sign not stated (3):
PAS_chr1-4_0460, PAS_chr2-2_0186, PAS_chr4_0821

RT-PCR WT vs TF deletion mutant (indirect evidence; PMID 26463371). Strain Pichia pastoris GS115. Condition: 0.02% Glucose. Genes negatively regulated (4):
PAS_chr1-4_0547, PAS_chr3_0832, PAS_chr3_0932, PAS_chr4_0152

RT-PCR WT vs TF deletion mutant (indirect evidence; PMID 26463371). Strain Pichia pastoris GS115. Condition: 1% Glycerol. Genes negatively regulated (6):
PAS_chr1-4_0547, PAS_chr3_0099, PAS_chr3_0832, PAS_chr3_0932, PAS_chr3_1028, PAS_chr4_0152

RT-PCR WT vs TF deletion mutant (indirect evidence; PMID 28150747). Strain Pichia pastoris GS115. Condition: 1% Glycerol. Genes regulated, sign not stated (1):
PAS_chr1-3_0165

qRT-PCR - WT vs TF mutant (indirect evidence; PMID 40760258). Strain CBS7435. Condition: ASM medium at pH 4.0. Genes negatively regulated (2):
PAS_chr1-4_0584, PAS_chr4_0151

qRT-PCR - WT vs TF mutant (indirect evidence; PMID 40760258). Strain CBS7435. Condition: ASM medium at pH 4.0. Genes positively regulated (1):
PAS_chr2-2_0482
